Organism: Homo sapiens
Source: TRRUST v2
Content: regulatory links found by sentence-based text mining and checked by hand

Targets, direction not stated (4):
- ATM (ATM serine/threonine kinase): PMID 23318425
- CDKN1A (cyclin dependent kinase inhibitor 1A): PMID 24559687
- DNMT1 (DNA methyltransferase 1): PMID 20864525
- BAX (BCL2 associated X, apoptosis regulator): PMID 24559687

Transcription factor: DMAP1 (DNA methyltransferase 1 associated protein 1)
